Pathway figure: Temporal heterogeneity of AT2 cells during lung injury, repair, and fibrosis
Paper: Alveolar epithelial type 2 cells in acute lung injury and acute respiratory distress syndrome: spatiotemporal fate and regulation. Wanda Bi, et al. Burns Trauma. 2025;13(NA). PMC12477755, F1
Text mining of the figure suggests these Homo sapiens genes: CCL2, EGF, CD4, KRT8, AREG

Caption: Temporal heterogeneity of AT2 cells during lung injury, repair, and fibrosis. (a) Inflammation Phase: AT2 cells play a central role in regulating inflammation by interacting with immune cells such as macrophages and CD4+ TRM cells. They release CCL2 to recruit macrophages and use CD200–CD200R signaling to control inflammation. (b) Repair Phase: Early-stage AT2 cells proliferate via Wnt signaling. As repair progresses, later-stage AT2 cells differentiate into AT1 cells through Notch and BMP pathways. The transcription factor Tfcp2l1 is key during this stage, initially suppressing AT2 proliferation and later promoting both proliferation and differentiation at more advanced stages of repair. (c) Fibrosis Phase: In the fibrosis phase, persistent IL-1β, TGF-β, and other injury-related signals drive AT2 cells into a damage-associated transitional state. In this state, AT2 cells secrete Areg and TGF-, which stimulate fibrosis by activating myofibroblasts. Additionally, the downregulation of EGF and BMP signaling disrupts AT2 differentiation, leading to transdifferentiation into basal-like cells. This figure illustrates the heterogeneity of AT2 cell behavior throughout the stages of lung injury, repair, and fibrosis. AT2 alveolar type 2 cells, TRM tissue-resident memory, CCL2 C-C motif chemokine ligand 2, CD200R CD200 receptor, BMP bone morphogenetic protein, TGF-β transforming growth factor beta, IL-1β interleukin 1 beta, EGF epidermal growth factor, Areg amphiregulin
